Organism: Pseudomonas aeruginosa (strain LESB58)

Sub-pathway: UDP-4-deoxy-4-formamido-beta-L-arabinose from UDP-alpha-D-glucuronate
Step 1 of 3: Bifunctional polymyxin resistance protein ArnA, gene arnA (PLES_14791), UniProt B7VBN2, EC 2.1.2.13, 1.1.1.305
  UDP-alpha-D-glucuronate + NAD(+) = UDP-beta-L-threo-pentopyranos-4-ulose + CO2 + NADH [RHEA:24702]
  UDP-4-amino-4-deoxy-beta-L-arabinose + (6R)-10-formyltetrahydrofolate = UDP-4-deoxy-4-formamido-beta-L-arabinose + (6S)-5,6,7,8-tetrahydrofolate + H(+) [RHEA:24706]
  Function: Bifunctional enzyme that catalyzes the oxidative decarboxylation of UDP-glucuronic acid (UDP-GlcUA) to UDP-4-keto-arabinose (UDP-Ara4O) and the addition of a formyl group to UDP-4-amino-4-deoxy-L-arabinose (UDP-L-Ara4N) to form UDP-L-4-formamido-arabinose (UDP-L-Ara4FN). The modified arabinose is attached to lipid A and is required for resistance to polymyxin and cationic antimicrobial peptides.
  Evidence for the pathway: by sequence model
Step 2 of 3: UDP-4-amino-4-deoxy-L-arabinose--oxoglutarate aminotransferase, gene arnB (PLES_14811), UniProt B7VBN4, EC 2.6.1.87
  UDP-4-amino-4-deoxy-beta-L-arabinose + 2-oxoglutarate = UDP-beta-L-threo-pentopyranos-4-ulose + L-glutamate [RHEA:24710]
  Cofactors: pyridoxal 5'-phosphate
  Evidence for the pathway: by sequence model
Step 3 of 3: Bifunctional polymyxin resistance protein ArnA, gene arnA (PLES_14791), UniProt B7VBN2, EC 2.1.2.13, 1.1.1.305
  UDP-alpha-D-glucuronate + NAD(+) = UDP-beta-L-threo-pentopyranos-4-ulose + CO2 + NADH [RHEA:24702]
  UDP-4-amino-4-deoxy-beta-L-arabinose + (6R)-10-formyltetrahydrofolate = UDP-4-deoxy-4-formamido-beta-L-arabinose + (6S)-5,6,7,8-tetrahydrofolate + H(+) [RHEA:24706]
  Evidence for the pathway: by sequence model

Pathway: UDP-4-deoxy-4-formamido-beta-L-arabinose biosynthesis (nucleotide-sugar biosynthesis) in Pseudomonas aeruginosa (strain LESB58).
